# MYADM
Organism: Homo sapiens
Identifier: Q96S97
Protein name: Myeloid-associated differentiation marker

Regulation collected from pathway and interaction resources:
1. MYB (Transcriptional activator Myb) induces transcription of MYADM [ExTRI, NTNU.Curated; PMID 22393465]

Intercellular roles and location: cell surface, intracellular, transmembrane